Organism: Arabidopsis thaliana
Source: AraCyc PMN 17

Reactions in order:
1. acetyl-CoA + 3-methyl-2-oxobutanoate + H2O => (2S)-2-isopropylmalate + coenzyme A + H+ (EC 2.3.3.13)
   enzyme: 2-isopropylmalate synthase, encoded by MAM3 (AT5G23020); located in chloroplast; evidence: PMID 17369439, 0012432038. Note: 2-isopropylmalate synthase is the first committed enzyme in leucine biosynthesis. It is the branch point of leucine biosynthesis and the other two branched chain amino acid biosynthesis. The enzyme is feedback inhibited by the end product leucine. The Arabidopsis genome contains four highly homologous genes coding for 2-isopropylmalate synthase. Two of them, IMS2 (AT5G23020) and IMS3 (AT5G23010) have been shown to functionally complement an E. coli mutant strain of 2-isopropylmalate synthase. IMS1 (AT1G74040), IMS2 and IMS3 have overlapping yet distinct expression patterns. IMS1 is expressed at low levels in roots, leaves, stems and flowers. IMS2 is expressed at high levels in roots, leaves and stems, but low levels in flowers. IMS3 is also expressed at high levels in roots, leaves and stems but is absent in flowers. The enzymes have not been purified or biochemically characterized.
   enzyme: 2-isopropylmalate synthase, encoded by IPMS1 (AT1G18500.1), IPMS2 (AT1G74040.1); inhibited by L-leucine
   enzyme: AT5G23010.2, encoded by MAM1 (AT5G23010.1)
2. (2S)-2-isopropylmalate <=> 2-isopropylmaleate + H2O (EC 4.2.1.33)
   enzyme: isopropylmalate isomerase, encoded by AT4G13430. Note: Isopropylmalate isomerase is supposed to be composed of one large and one small subunit. The large subunit is encoded by a single gene in the Arabidopsis genome (At4G13430, IPMI LSU1, AtLeuC1), whereas the small subunit is encoded by three genes (AT2G43090, IPMI SSU1; AT2G43100, IPMI SSU2; At3G58990, IPMI SSU3). The large subunit was shown, by mutant analysis, to be involved in both the methionine chain elongation pathway and the leucine biosynthesis pathway, whereas the small subunits appeared to be specific for each pathway [PMID 19597944]. IPMI SSU1 is most likely to be involved in leucine biosynthesis, since a knock-out mutant of the gene was lethal [PMID 19597944]. The knock-out mutant of IPMI SSU2, showed a shift towards short-chain glucosinolates, indicating of its role in glucosinolate biosynthesis [PMID 19597944]. The IPMI SSU3 mutant had a very weak phenotype [PMID 19597944]. Profiling of glucosinolates in leaves and seeds did not reveal any substantial changes in comparison to the wild type. The enzyme activity has not been characterized in an enzyme assay, and there is currently no enzyme property data.
3. 2-isopropylmaleate + H2O <=> (2R,3S)-3-isopropylmalate (EC 4.2.1.33)
   enzyme: isopropylmalate isomerase, encoded by AT4G13430. Note: Isopropylmalate isomerase is supposed to be composed of one large and one small subunit. The large subunit is encoded by a single gene in the Arabidopsis genome (At4G13430, IPMI LSU1, AtLeuC1), whereas the small subunit is encoded by three genes (AT2G43090, IPMI SSU1; AT2G43100, IPMI SSU2; At3G58990, IPMI SSU3). The large subunit was shown, by mutant analysis, to be involved in both the methionine chain elongation pathway and the leucine biosynthesis pathway, whereas the small subunits appeared to be specific for each pathway [PMID 19597944]. IPMI SSU1 is most likely to be involved in leucine biosynthesis, since a knock-out mutant of the gene was lethal [PMID 19597944]. The knock-out mutant of IPMI SSU2, showed a shift towards short-chain glucosinolates, indicating of its role in glucosinolate biosynthesis [PMID 19597944]. The IPMI SSU3 mutant had a very weak phenotype [PMID 19597944]. Profiling of glucosinolates in leaves and seeds did not reveal any substantial changes in comparison to the wild type. The enzyme activity has not been characterized in an enzyme assay, and there is currently no enzyme property data.
4. (2R,3S)-3-isopropylmalate + NAD+ => (2S)-2-isopropyl-3-oxosuccinate + NADH + H+ (EC 1.1.1.85)
   enzyme: 3-isopropylmalate dehydrogenase, encoded by AtIMD1 (AT5G14200), AtIMD3 (AT1G31180), AtIMD2 (AT1G80560); evidence: PMID 15849421. Note: The Arabidopsis genome has three isopropylmalate dehydrogenase genes. All three were shown to functionally complement a yeast leu2 mutant, suggesting they are functional isopropylmalate dehydrogenase genes. All three protein sequences have a plastid target signal. The three genes have overlapping yet distinct expression patterns. AtIMD1 (AT5G14200) is highly expressed in roots and cauline leaves, AtIMD2 (At1G80560) is modestly expressed in roots, cauline leaves and flowers, whereas AtIMD3 (At1G31180) is highly expressed in flowers.
5. H+ + (2S)-2-isopropyl-3-oxosuccinate => 4-methyl-2-oxopentanoate + CO2 (spontaneous)
6. L-glutamate + 4-methyl-2-oxopentanoate <=> L-leucine + 2-oxoglutarate (EC 2.6.1.6, 2.6.1.42)
   enzyme: methionine-oxo-acid transaminase, encoded by AT3G19710; evidence: PMID 17056707. Note: In vitro assay of the recombinant protein indicated the highest enzyme activities are towards methione and 2-oxo-4-methylthiobutyrate. The enzyem also has considerable activities towards homomethione and 2-oxo-5-methylthiopentanoate. Enzyme assay and mutant phenotype results strongly implicate the enzyme is involved in the transamination reactions of methionine chain elongation, which ultimately leads to glucosinolate biosynthesis. The knock-out mutant plants contained about 50% of methionine-derived glucosinolates. It indicates there must be a second transaminase in the chain elongation pathway in Arabidopsis.
   enzyme: branched-chain amino acid aminotransferase, encoded by Atbcat-1 (AT1G10060); inhibited by 2-oxoglutarate; located in mitochondrion; evidence: PMID 15821880, 12068099. Note: Atbcat-1 (AT1G10060) encodes a mitochondrial branched-chain amino acid aminotransferase. It can complement the yeast leu/iso-leu/val auxotrophy mutant. The location of the enzyme in mitochondria suggested its role in branched-chain amino acid degradation[PMID 12068099]. In-vitro assay of purified recombinant Atbcat-1 indicated the enzyme is capable degrade all three branched-chain amino acids. It has highest substrate affinity towards isoleucine, followed by leucine then valine[PMID 15821880].
   enzyme: leucine transaminase, encoded by AT1G50090, AT1G50110, AT5G27410, AT3G05190
   enzyme: branched-chain-amino-acid transaminase, encoded by Atbact-5 (AT5G65780); located in chloroplast; evidence: PMID 12068099. Note: Atbcat-2 (AT1G10070), Atbcat-3 (AT3G49680) and Atbcat-5 (AT5G65780) each encodes a chloroplast branched-chain amino acid aminotransferase. They can complement the yeast leu/iso-leu/val auxotrophy mutant. The location of the enzymes in chloroplast suggested their roles in branched-chain amino acid biosynthesis.
   enzyme: L-leucine:2-oxoglutarate aminotransferase, encoded by TAA1 (AT1G70560); evidence: PMID 18394996, 18394997. Note: The TAA1 protein is involved in the formation of indole-3-pyruvate, a precursor to indole-3-acetate (IAA), a biologically important auxin that acts as a phytohormone in many plant species [PMID 18394996, 18394997, 15749753]. In vitro assays reveal that this pyridoxal 5'-phosphate (PLP)-dependent aminotransferase can act on a number of different L-amino acids, including L-phenylalaine, L-tyrosine, L-leucine, L-alanine, L-methionine, and L-glutamine using either pyruvate or 2-oxoglutarate as a cosubstrate [PMID 18394996]. However, enzymatic assays, in silico docking experiments, and mutant phenotypic analyses all suggest that L-tryptophan is the in vivo substrate for this enzyme [PMID 18394996, 18394997]. TAA1 has a Km of 0.29 mM and a Vmax of 12.9 μM/min when tested with L-tryptophan and pyruvate [PMID 18394996]. It is unclear whether pyruvate or 2-oxoglutarate is the more biologically relevant cosubstrate for this enzyme. The gene encoding this protein was identified in screens for shade avoidance mutants [PMID 18394996] and mutants with a weak ethylene insensitivity [PMID 18394997] suggesting that the auxin synthesized through a TAA1-mediated pathway is particularly important for the responses to specific environmental and hormonal stimuli. In addition, normal developmental processes, such as embryogenesis, that require proper auxin levels, are disrupted when TAA1 and one or more of its closely related family members (i.e. TAR1 and TAR2) are knocked-out in Arabidopsis plants [PMID 18394997]. This enzyme activity appears to be widely distributed in the plant kingdom, based on the ability of enzymatic extracts from 30 different species distributed among 16 families, to catalyze the formation of IPA in a transaminase reaction. Three species of algae also have this activity.
   enzyme: branched-chain amino acid aminotransferase, encoded by Atbcat-2 (AT1G10070); located in chloroplast; evidence: PMID 12068099. Note: Atbcat-2 (AT1G10070), Atbcat-3 (AT3G49680) and Atbcat-5 (AT5G65780) each encodes a chloroplast branched-chain amino acid aminotransferase. They can complement the yeast leu/iso-leu/val auxotrophy mutant. The location of the enzymes in chloroplast suggested their roles in branched-chain amino acid biosynthesis.
   enzyme: branched-chain amino acid aminotransferase, encoded by Atbcat-3 (AT3G49680); located in chloroplast; evidence: PMID 18162591, 12068099. Note: Atbcat-2 (AT1G10070), Atbcat-3 (AT3G49680) and Atbcat-5 (AT5G65780) each encodes a chloroplast branched-chain amino acid aminotransferase. They can complement the yeast leu/iso-leu/val auxotrophy mutant. The location of the enzymes in chloroplast suggested their roles in branched-chain amino acid biosynthesis.

Genes (23): IMS2, MAML-4, IMS1, MAM1, IIL1, IMD1, IMD3, IMD2, BCAT4, BCAT-1, BCAT7, ATBCAT-5, TAA1, BCAT-2, AT1G50110, BCAT3, AT5G27410, AT3G05190, AT1G68490, AT1G80555, IPMI2, IPMI1, AT2G43090

The pathway described above is: L-leucine biosynthesis

Identifier: LEUSYN-PWY
Pathway class: L-leucine Biosynthesis
Part of: superpathway of branched chain amino acid biosynthesis
Linked pathways: 3-methyl-2-oxobutanoate -> L-valine biosynthesis
References: PMID 7767237, 16594052, 12068099, 0012432038

Summary:
Supporting evidence for this pathway in Arabidopsis thaliana col: This pathway is on the list of Common Viridiplantae Pathways (CVP) generated for the COMET project, which includes pathways that are thought to be present in all or most Viridiplantae species including algae. All UPP pathways are automatically imported into databases regardless of Pathologic predictions. Summary from MetaCyc: Leucine biosynthesis involves a five-step conversion process starting with the valine precursor 3-methyl-2-oxobutanoate. In Escherichia coli both the first enzyme in the pathway (LeuA) and the terminal one (TyrB) are suppressed by leucine. TyrB is subject to inhibition by the pathway's starting compound, 3-methyl-2-oxobutanoate, and by one of its off-pathway products, L-tyrosine. One consequence of this inhibition by 3-methyl-2-oxobutanoate is that in the absence of IlvE activity, mutations in earlier steps in the pathway cannot be compensated for by any alternate method of introducing 4-methyl-2-oxopentanoate for conversion to L-leucine. In Escherichia coli almost all of the genes coding for enzymes in this pathway are controlled by attenuation. Attenuation in operon TU00179 is effected by a leader region containing four leucines and a transcriptional terminator [PMID 6171647, 6195343]. ilvE is a component of operon TU524, that has an attenuation region containing codons for isoleucine, leucine, and valine, as well as a termination site [PMID 6154938, 2007556].
